Nandrolone decanoate (JAN/USP)
KEGG drug D00955
Also called: Deca-durabolin (TN)

Properties:
  Formula: C28H44O3
  Exact mass: 428.3290
  Mol weight: 428.65

Efficacy:
  Anabolic, Androgen receptor agonist

Targets:
  NR3C4 (AR)

Class:
  Hormonal agent
  DG01590  Androgen receptor agonist
  DG01605  Anabolic steroid

Classification:
  Anatomical Therapeutic Chemical (ATC) classification > A ALIMENTARY TRACT AND METABOLISM > A14 ANABOLIC AGENTS FOR SYSTEMIC USE > A14A ANABOLIC STEROIDS > A14AB Estren derivatives > A14AB01 Nandrolone
  Anatomical Therapeutic Chemical (ATC) classification > S SENSORY ORGANS > S01 OPHTHALMOLOGICALS > S01X OTHER OPHTHALMOLOGICALS > S01XA Other ophthalmologicals > S01XA11 Nandrolone
  Drug groups > Hormonal agent > DG01590  Androgen receptor agonist > DG01605  Anabolic steroid > DG00142  Nandrolone
  Target-based classification of drugs > Nuclear receptors > Estrogen like receptors > 3-Ketosteroid receptor > NR3C4 (AR)

Comment:
  Estren derivative
  Same as: C08154
  ATC code: A14AB01 S01XA11
  Chemical structure group: DG00142

Cross-references:
  CAS: 360-70-3
  PubChem: 7848018
  ChEBI: 7467
  LigandBox: D00955
  NIKKAJI: J5.698G
